Mammary Gland: Basic Structure and Molecular Signaling during Development
The Mammary Gland: Basic Structure and Molecular Signaling during Development. Swarajit Kumar Biswas, et al. Int J Mol Sci. 2022 Apr;23(7):3883. PMC8998991, F4

A schematic representation of major signal transduction pathways and their interaction during mammary gland development. Hepatocyte growth factor (HGF), fibroblast growth factor (FGF), and platelet-derived growth factor (PDGF) signal through receptor tyrosine kinases (RTK) activates the central Ras-Raf-MAPK pathway or the PI3K pathway and the Src-STAT pathway. Transforming growth factor (TGF)-β signals through the receptor serine/threonine kinases (RS/TK) activates the central R-Smad/Co-Smad pathway or the PI3K and MAPK pathways or Wnt pathway. Jagged and Delta-like ligands signal through Notch receptors regulates the transcription factor CSL. Wnt ligands signal through Frizzled receptors regulates β-catenin and the transcription factors LEF-1/TCF. All these pathways together regulate gene expressions and that determines EMT. The white circles with dotted lines represent the transcription factors.

Candidate Homo sapiens genes, from OCR of the figure and alias matching: RHO, PRLR, GHR, IGF1, IGF1R, PRL, STAT1, STAT3, HGF, NIN, GATA3, GSK3B, CA1, TBX3, AREG, EGFR, ADAM17, ID1, NRG3, DDR1, PTH, BMP4
